Organism: Mus musculus
Source: PhosphoSitePlus regulatory sites

Modified sites with a known effect (2):
- Y65 phosphorylation: REKADAVyTGLNTRS | domain ITAM | function: molecular association, regulation | process: endocytosis, induced | protein binding: Cbl-b (disrupted) | PMID 27428899
- Y76 phosphorylation: NTRSQETyETLKHEK | domain ITAM | function: molecular association, regulation; phosphorylation | process: endocytosis, induced | protein binding: Syk (induced); Cbl-b (disrupted) | PMID 18715866; 27428899

Protein: Fcer1g (Fc receptor, IgE, high affinity I, gamma polypeptide)
Protein type: Membrane protein, integral; Receptor, misc.
UniProt: P20491
